MNXR161042: Phospholipase A2(C18:2,C18:2)

Reaction: Lysophosphatidyl choline(plasmodium,C18:2) (MNXM1093304) + (9Z,12Z)-octadecadienoate (MNXM1108069) = Phosphatidyl choline(plasmodium,C18:2,C18:2) (MNXM1093832) + H2O (WATER)
Not balanced or not checked.

The same reaction in each source database:
- BiGG PLA2_2_18_2_18_3 (Phospholipase A2(C18:2,C18:2)): H+ + Linoleic acid (all cis C18:2) n-6 + Lysophosphatidyl choline(plasmodium,C18:2) = H2O H2O + Phosphatidyl choline(plasmodium,C18:2,C18:2)
